Pathway figure: Graphical overview of the canonical role and potential regulatory mechanisms of the Notch signaling pathway on porcine oocyte maturation
Paper: Role of the Notch signaling pathway in porcine oocyte maturation. Pil-Soo Jeong, et al. Cell Commun Signal. 2025;23(NA). PMC11697911, F7
Text mining of the figure suggests these Homo sapiens genes: HES2, HES1, HEY2, HEY1, JAG2, DLL1, JAG1, DLL3, DLL4

Caption: Graphical overview of the canonical role and potential regulatory mechanisms of the Notch signaling pathway on porcine oocyte maturation. Notch signaling-related transcripts and proteins were continuously detected in oocytes and cumulus cells during meiotic maturation. Notably, the Notch signaling regulates microtubule function, including spindle organization and chromosome segregation, and supports proper cytoplasmic maturation by maintaining homeostasis of the mitochondrial and ER systems in porcine oocytes. These findings provide novel insights into the canonical role and potential regulatory mechanisms of the Notch signaling pathway in porcine oocyte maturation
